KCNA2 (Homo sapiens): relations recorded in HumanCyc
These relations were computed from reaction records, so a cited paper may support only one of the underlying steps.

KCNA2 catalyses a step that follows the step catalysed by SLC24A1.
KCNA2 catalyses a step that precedes the step catalysed by SLC24A1.
KCNA2 controls transport of the chemical potassium(1+) [PMID 9023774, 9230439, 9452476, 9831708, 10025409, 10219239 and 51 more].